EC 6.3.1.2: glutamine synthetase (BRENDA) (part 2 of 15)
Reaction: ATP + L-glutamate + NH3 = ADP + phosphate + L-glutamine
IC50 in Mycobacterium tuberculosis: 0.221 mM for phenylethylidene-1-hydroxy-1,1-bisphosphonic acid (pH 7.5, 22°C) [Kosikowska 2016]; 0.227 mM for [(3,5-dimethylanilino)methylene]bis(phosphonic acid) (pH 7.5, 22°C) [Kosikowska 2016]; 0.228 mM for [(3,5-dichloroanilino)methylene]bis(phosphonic acid) (pH 7.5, 22°C) [Kosikowska 2016]; 0.231 mM for N-(4-isopropylphenyl)aminomethylenebisphosphonic acid (pH 7.5, 22°C) [Kosikowska 2016]; 0.24 mM for [(3-chloroanilino)methylene]bis(phosphonic acid) (pH 7.5, 22°C) [Kosikowska 2016]; 0.244 mM for benzylethylidene-1-hydroxy-1,1-bisphosphonic acid (pH 7.5, 22°C) [Kosikowska 2016]; 0.246 mM for N-phenylaminomethylenebisphosphonic acid (pH 7.5, 22°C) [Kosikowska 2016]; 0.249 mM for N-(4-methylphenyl)aminoethalidenebisphosphonic acid (pH 7.5, 22°C) [Kosikowska 2016]; 0.25 mM for [(4-benzylanilino)methylene]bis(phosphonic acid) (pH 7.5, 22°C) [Kosikowska 2016]; 0.256 mM for [[3-(trifluoromethyl)anilino]methylene]bis(phosphonic acid) (pH 7.5, 22°C) [Kosikowska 2016]; 0.269 mM for [(3,5-difluoroanilino)methylene]bis(phosphonic acid) (pH 7.5, 22°C) [Kosikowska 2016]; 0.273 mM for [(3-carbamoylanilino)methylene]bis(phosphonic acid) (pH 7.5, 22°C) [Kosikowska 2016]; 0.278 mM for [[(5,6,7,8-tetrahydronaphthalen-2-yl)amino]methylene]bis(phosphonic acid) (pH 7.5, 22°C) [Kosikowska 2016]; 0.286 mM for [2-(4-benzylanilino)ethane-1,1-diyl]bis(phosphonic acid) (pH 7.5, 22°C) [Kosikowska 2016]; 0.286 mM for [[(2,3-dihydro-1H-inden-5-yl)amino]methylene]bis(phosphonic acid) (pH 7.5, 22°C) [Kosikowska 2016]; 0.294 mM for [2-[(5,6,7,8-tetrahydronaphthalen-1-yl)amino]ethane-1,1-diyl]bis(phosphonic acid) (pH 7.5, 22°C) [Kosikowska 2016]; 0.317 mM for [(3,4-dichloroanilino)methylene]bis(phosphonic acid) (pH 7.5, 22°C) [Kosikowska 2016]; 0.331 mM for ([[(2,5-dichlorophenyl)methyl]amino]methylene)bis(phosphonic acid) (pH 7.5, 22°C) [Kosikowska 2016]; 0.345 mM for [(3,5-dimethylphenyl)(hydroxy)methylene]bis(phosphonic acid) (pH 7.5, 22°C) [Kosikowska 2016]; 0.348 mM for phenylmethylidene-1-hydroxy-1,1-bisphosphonic acid (pH 7.5, 22°C) [Kosikowska 2016]; 0.358 mM for [(2-chloroanilino)methylene]bis(phosphonic acid) (pH 7.5, 22°C) [Kosikowska 2016]; 0.363 mM for [(4-benzylphenyl)(hydroxy)methylene]bis(phosphonic acid) (pH 7.5, 22°C) [Kosikowska 2016]; 0.375 mM for [(4-chloroanilino)methylene]bis(phosphonic acid) (pH 7.5, 22°C) [Kosikowska 2016]; 0.447 mM for ([[(2,4-dichlorophenyl)methyl]amino]methylene)bis(phosphonic acid) (pH 7.5, 22°C) [Kosikowska 2016]
IC50 in Mycobacterium tuberculosis: 0.45 mM for [2-(3,5-dimethylphenyl)-1-hydroxyethane-1,1-diyl]bis(phosphonic acid) (pH 7.5, 22°C) [Kosikowska 2016]; 0.525 mM for [(4-methylanilino)methylene]bis(phosphonic acid) (pH 7.5, 22°C) [Kosikowska 2016]; 0.000049 mM for 4-[2-tert-butyl-4-(6-methoxynaphthalen-2-yl)-1H-imidazol-5-yl]pyridin-2-amine (pH and temperature not specified in the publication) [Mowbray 2014]; 0.00038 mM for 3-[6-bromo-3-(cyclopentylamino)imidazo[1,2-a]pyridin-2-yl]benzoic acid (pH and temperature not specified in the publication) [Mowbray 2014]; 0.0006 mM for 3-[6-bromo-3-(butylamino)imidazo[1,2-a]pyridin-2-yl]benzoic acid (pH and temperature not specified in the publication) [Mowbray 2014]; 0.0014 mM for 3-[6-bromo-3-(butylamino)imidazo[1,2-a]pyridin-2-yl]phenol (pH and temperature not specified in the publication) [Mowbray 2014]; 0.0016 mM for [4-[6-bromo-3-(butylamino)imidazo[1,2-a]pyridin-2-yl]phenoxy]acetic acid (pH and temperature not specified in the publication) [Mowbray 2014]; 0.0019 mM for 5-[6-bromo-3-(butylamino)imidazo[1,2-a]pyridin-2-yl]-2-methoxyphenol (pH and temperature not specified in the publication) [Mowbray 2014]; 0.0025 mM for 5-[6-bromo-3-(cyclopentylamino)imidazo[1,2-a]pyridin-2-yl]-2-methoxyphenol (pH and temperature not specified in the publication) [Mowbray 2014]; 0.0025 mM for 1-[(3,4-dichlorophenyl)methyl]-3,7-dimethyl-8-(morpholin-4-yl)-3,7-dihydro-1H-purine-2,6-dione (pH and temperature not specified in the publication) [Mowbray 2014]; 0.003 mM for 2-[4-[6-bromo-3-(butylamino)imidazo[1,2-a]pyridin-2-yl]phenoxy]ethan-1-ol (pH and temperature not specified in the publication) [Mowbray 2014]; 0.0033 mM for 3-[6-bromo-3-(cyclopentylamino)imidazo[1,2-a]pyridin-2-yl]phenol (pH and temperature not specified in the publication) [Mowbray 2014]; 0.0058 mM for 6-bromo-N-butyl-2-[4-[2-(dimethylamino)ethoxy]phenyl]imidazo[1,2-a]pyridin-3-amine (pH and temperature not specified in the publication) [Mowbray 2014]; 0.0063 mM for 2-[4-[6-bromo-3-(butylamino)imidazo[1,2-a]pyridin-2-yl]phenoxy]acetamide (pH and temperature not specified in the publication) [Mowbray 2014]; 0.0083 mM for 2-[[4-[6-bromo-3-(butylamino)imidazo[1,2-a]pyridin-2-yl]phenyl](methyl)amino]ethan-1-ol (pH and temperature not specified in the publication) [Mowbray 2014]; 0.017 mM for 1-[(3,4-dichlorophenyl)methyl]-8-[(2-methoxyethyl)amino]-3,7-dimethyl-3,7-dihydro-1H-purine-2,6-dione (pH and temperature not specified in the publication) [Mowbray 2014]; 0.051 mM for methionine sulfoximine (pH and temperature not specified in the publication) [Mowbray 2014]
KM in Mycobacterium tuberculosis: 2.7 mM for Glu [Harth 1994]; 2.9 mM for ATP (Gln) [Harth 1994]; 0.002 mM for ADP (pH 7.0) [Singh 2005]; 8.3 mM for hydroxylamine (pH 7.0) [Singh 2005]; 60 mM for L-Gln (pH 7.0) [Singh 2005]; 0.5 mM for ATP (pH 7.5) [Nilsson 2009]; 10.8 mM for NH4+ (pH 7.5) [Nilsson 2009]; 21.6 mM for glutamate (pH 7.5) [Nilsson 2009]
Function in Mycobacterium tuberculosis: metabolism (the enzyme catalyzes the ATP-dependent synthesis of L-glutamine from glutamate and ammonia. GlnA1 is also involved in the synthesis of poly-L-glutamate/glutamine for the cell wall of pathogenic mycobacteria) [Couturier 2015]; physiological function (the enzyme catalyzes the ATP-dependent synthesis of L-glutamine from glutamate and ammonia. GlnA1 is also involved in the synthesis of poly-L-glutamate/glutamine for the cell wall of pathogenic mycobacteria) [Couturier 2015]; enzyme structure-activity relationship, overview [Mowbray 2014]; physiological function (the enzyme catalyses the ATP-dependent condensation of ammonium and L-glutamate, thus forming L-glutamine, ADP, phosphate and a proton. The enzyme is highly expressed and essential for the growth of the bacteria both in vitro and in vivo. The Mycobacterium tuberculosis enzyme plays an important role in cell wall biosynthesis, specifically via the production of a poly-L-glutamate-glutamine component found exclusively in pathogenic mycobacteria. Extracellular Mycobacterium tuberculosis enzyme may also affect pH modulation in phagosomes and consequently prevent phagosome-lysosome fusion) [Mowbray 2014]
Expression in Mycobacterium tuberculosis: down-regulated (the activity of the enzyme is down-regulated under conditions of excess nitrogen through covalent addition of an AMP moiety to Tyr406 (MtGS numbering) by the regulatory enzyme, GlnE) [Mowbray 2014]
Localisation in Mycobacterium tuberculosis: extracellular (extracellular release is correlated with pathogenicity. The information to target the protein for export must be contained in its amino acid sequence and/or conformation) [Harth 1997]; extracellular (30% of the total measurable enzyme activity is released into the culture medium) [Harth 1994]; phagosome (Mycobacterium tuberculosis releases the enzyme into its phagosome in infected human monocytes) [Harth 1994]; extracellular [Gill 2002, Mowbray 2014]; extracellular (a much larger amount of GlnA1 is produced than is necessary for normal growth by the organism and a substantial proportion of this is found in the extracellular medium of cell cultures) [Harper 2008]; GS1 lacks a leader peptide sequence [Harper 2008]; cell wall [Mowbray 2014]
Source tissue in Mycobacterium tuberculosis: cell culture (a much larger amount of GlnA1 is produced than is necessary for normal growth by the organism and a substantial proportion of this is found in the extracellular medium of cell cultures) [Harper 2008]
Post-translational modification in Mycobacterium tuberculosis: adenylylation (regulation via adenylation, the enzyme is substrate for Escherichia coli adenylyl transferase, but only low adenylylation states are accessible) [Mehta 2004]
Variants in Mycobacterium tuberculosis: Y404F (mutant lacks adenylylation) [Mehta 2004]; glnA1 mutants are attenuated for intracellular growth in human THP-1 macrophages and are unable to infect guinea pigs [Harper 2008]
Subunits in Mycobacterium tuberculosis: dodecamer (12 * 58000, arranged in two superimpose hexagons, SDS-PAGE) [Harth 1994]; dodecamer (crystal structure analysis, composed of two hexameric rings) [Gill 2002]; dodecamer [Berlicki 2008]; x * 46700, about, GlnA3, sequence calculation [Harth 2005]; x * 49600, about, GlnA2, sequence calculation [Harth 2005]; x * 49700, about, GlnA4, sequence calculation [Harth 2005]; x * 53600, about, GlnA1, sequence calculation [Harth 2005]; dodecamer (Mtb-GlnA1 crystallizes in the space group P212121 with 24 monomers in the asymmetric unit to form a dodecamer. The 24 active sites of the dodecamer are found in long grooves between the subunits) [Couturier 2015]; x * 54000, SDS-PAGE [Kosikowska 2016]; dodecamer (MtGS is a dodecamer formed of two hexameric rings stacked on top of each other. Each active site includes contributions from two adjacent subunits within a ring) [Mowbray 2014]
Molecular weight in Mycobacterium tuberculosis: 58000 Da (12 * 58000, arranged in two superimpose hexagons, SDS-PAGE) [Harth 1994]; 680000 Da (gel filtration) [Harth 1994]; 58000 Da (recombinant protein, SDS-PAGE) [Gill 2002]; 46700 Da (x * 46700, about, GlnA3, sequence calculation) [Harth 2005]; 49600 Da (x * 49600, about, GlnA2, sequence calculation) [Harth 2005]; 49700 Da (x * 49700, about, GlnA4, sequence calculation) [Harth 2005]; 53600 Da (x * 53600, about, GlnA1, sequence calculation) [Harth 2005]
pH optimum in Mycobacterium tuberculosis: 7 (in presence of Mn2+) [Harth 1994]; 7.5 (in presence of Mg2+ or Co2+) [Harth 1994]; 7.5 (assay at) [Nordqvist 2008, Kosikowska 2016]; 7.5 [Nilsson 2009]
Temperature optimum in Mycobacterium tuberculosis: 22 °C (assay at room temperature) [Nordqvist 2008, Kosikowska 2016]
Thermal stability in Mycobacterium tuberculosis: 20 °C (pH 7.0, 10 mM EDTA, 10 mM imidazole, complete loss of activity after 20 min) [Harth 1994]; 25 °C (pH 7.0, 0.002 mM ADP, 0.005 mM arsenate, 0.025 mM Mn2+, 60 mM L-glutamine, 8.3 mM hydroxylamine, stable for at least 3 h) [Singh 2005]; 37 °C (pH 7.0, 0.002 mM ADP, 0.005 mM arsenate, 0.025 mM Mn2+, 60 mM L-glutamine, 8.3 mM hydroxylamine, stable for at least 3 h) [Singh 2005]
Crystal structure in Mycobacterium tuberculosis: vapor diffusion hanging drop method, structure of a complex with a phosphorylated form of the inhibitor methionine sulfoximine, magnesium, and ADP, solved by molecular replacement and refined at 2.1-Å resolution [Krajewski 2005]; complex of the enzyme with the purine analogue 1-[(3,4-dichlorophenyl)methyl]-3,7-dimethyl-8-morpholin-4-yl-purine-2,6-dione alone to 2.55 A resolution, and in complex with 1-[(3,4-dichlorophenyl)methyl]-3,7-dimethyl-8-morpholin-4-yl-purine-2,6-dione together with methionine sulfoximine phosphate, magnesium and phosphate, to 2.2 A resolution. The former represents a relaxed, inactive conformation of the enzyme, while the latter is a taut, active one. Compound 1-[(3,4-dichlorophenyl)methyl]-3,7-dimethyl-8-morpholin-4-yl-purine-2,6-dione binds at the same position in the nucleotide site, regardless of the conformational state [Nilsson 2009]; enzyme complexed with 3, X-ray diffraction structure determination and analysis [Couturier 2015]
Cloning in Mycobacterium tuberculosis: expression in Escherichia coli YMC21E, but no release of the active enzyme [Harth 1997]; expression in Mycobacterium smegmatis results in a release of more than 95% of all recombinant enzyme. No hybrid molecules containing Mycobacterium tuberculosis and Mycobacterium smegmatis glutamine synthetase subunits are detected [Harth 1997]; expressed in Escherichia coli YMC21E [Gill 2002]; expression in Escherichia coli [Krajewski 2005]; gene glnA1, i.e. gene Rv2220, DNA and amino acid sequence determination and analysis, isozyme expression analysis. Except for glnA1, the genes are all located in a multigene operon, which also contains the four genes encoding the regulating enzymes of the pathway, overview. Overexpression of the glnA1-gln E-glnA2 cluster in Mycobacterium smegmatis as functional multimeric enzymes [Harth 2005]; gene glnA2, i.e. gene Rv2222c, DNA and amino acid sequence determination and analysis, isozyme expression analysis. Except for glnA1, the genes are all located in a multigene operon, which also contains the four genes encoding the regulating enzymes of the pathway, overview. Overexpression of the glnA1-gln E-glnA2 cluster in Mycobacterium smegmatis as functional multimeric enzymes [Harth 2005]; gene glnA3, i.e. gene Rv1878, DNA and amino acid sequence determination and analysis, isozyme expression analysis. Except for glnA1, the genes are all located in a multigene operon, which also contains the four genes encoding the regulating enzymes of the pathway, overview. Overexpression of the glnA1-gln E-glnA2 cluster in Mycobacterium smegmatis as functional multimeric enzymes [Harth 2005]; gene glnA4, i.e. gene Rv2860c, DNA and amino acid sequence determination and analysis, isozyme expression analysis. Except for glnA1, the genes are all located in a multigene operon, which also contains the four genes encoding the regulating enzymes of the pathway, overview. Overexpression of the glnA1-gln E-glnA2 cluster in Mycobacterium smegmatis as functional multimeric enzymes [Harth 2005]; gene glnA1, genetic organization of glnA1 and glnE, RT-PCR expression analysis, overview [Hotter 2008]; gene glnA2, DNA and amino acid sequence determination and analysis of glnA2, genetic organization of glnA2 and glnE, chromosomal structure of the glnA2/glnE locus, RT-PCR expression analysis, overview [Hotter 2008]; recombinant expression of His-tagged enzyme in Escherichia coli strain BL21 Codon PLUS-RIL [Kosikowska 2016]
Purification in Mycobacterium tuberculosis: recombinant enzyme [Singh 2005, Krajewski 2005]; recombinant His-tagged enzyme from Escherichia coli strain BL21 Codon PLUS-RIL by nickel affinity chromatography and gel filtration [Kosikowska 2016]
Application in Mycobacterium tuberculosis: medicine (potential target for anti-mycobacterial therapy) [Gill 2002]; drug development (the enzyme is a potential antimycobacterial drug target) [Nordqvist 2008]; drug development (the enzyme is an attractive target for development of antimycobacterial drugs) [Harper 2008]; drug development (GlnA1 may not be a suitable target to find anti-tubercular drugs) [Couturier 2015]; drug development (inhibition of glutamine synthetase is one of the most promising strategies for the discovery of drugs against tuberculosis. The bone-targeting properties of the bisphosphonate compounds make them attractive agents for the treatment of bone tuberculosis) [Kosikowska 2016]; drug development (glutamine synthetase is a potential drug target in Mycobacterium tuberculosis) [Mowbray 2014]
Names used in Mycobacterium tuberculosis: Glutamine synthetase [Nordqvist 2008, Harper 2008, Berlicki 2008, Harth 2005, Gising 2012]; GlnA1 [Harth 2005, Couturier 2015, Mowbray 2014]; GlnA2 [Harth 2005]; GlnA3 [Harth 2005]; GlnA4 [Harth 2005]; MtGS [Mowbray 2014]

Protein in Bacillus subtilis: studied in [Kimura 1992, Tanaka 1991, Kimura 1991, Wray 2005, Hong 2008, Sonenshein 2008, Fisher 2008, Kayumov 2011, Wray 2010]; glnA (P12425) [Berlicki 2008, Wang 2011]; gene glnA [Wray 2008]; glnA (P12425) (isozyme GSI-alpha) [Murray 2013]
Reaction and mechanism in Bacillus subtilis: ATP + L-glutamate + NH3 = ADP + phosphate + L-glutamine (reaction mechanism) [Berlicki 2008]; ATP + L-glutamate + NH3 = ADP + phosphate + L-glutamine (structure-function relationship and catalytic mechanism, overview) [Murray 2013]
Natural substrates and products in Bacillus subtilis: ATP + L-glutamate + NH3 -> ADP + phosphate + L-glutamine [Hong 2008, Berlicki 2008, Fisher 2008, Murray 2013]; ATP + L-glutamate + NH3 -> ADP + phosphate + L-glutamine (the enzyme is involved in the regulation of the nitrogen metabolism, overview) [Sonenshein 2008]; feedback-inhibited glutamine synthetase acts as a molecular chaperone to stabilize the association of dimers of transcripion factor GlnR, the repressor of the glutamine synthetase operon in Bacillus subtilis, with their DNA binding sites, molecular mechanism, overview. The cell shuts off synthesis of GS, and hence of glutamine, when both the enzyme and its product are in excess. The feedback-inhibited enzyme also regulates the activity of TnrA, the global regulator of nitrogen metabolism genes, but by a very different mechanism, overview [Sonenshein 2008]; ATP + L-glutamate + NH3 -> ADP + phosphate + L-glutamine (the enzyme is involved in the signal transduction for regulation of the nitrogen metabolism, overview) [Wray 2008]; the glutamine synthetase transmits the nitrogen regulatory signal to GlnR, a transcription factor involved in nitrogen metabolism regulation, the enzyme interacts with GlnR via the factor's C-terminal autoinhibitory domain, the protein-protein interaction of GlnR and glutamine synthetase stabilizes the GlnR-DNA complexes, interaction analysis of enzyme with wild-type and truncated GlnR proteins, overview [Wray 2008]
Substrates and products in Bacillus subtilis: ATP + L-Glu + NH4+ -> ADP + phosphate + L-Gln [Kimura 1992, Tanaka 1991, Kimura 1991]; ATP + L-glutamate + NH4+ -> ADP + phosphate + L-glutamine [Wray 2005, Wang 2011]; L-glutamine + hydroxylamine + ADP -> gamma-glutamylhydroxamate + NH4+ + ? [Wray 2005]; ATP + L-glutamate + hydroxylamine -> ADP + phosphate + gamma-L-glutamyl hydroxamate (in presence of Mn2+) [Hong 2008]; ATP + L-glutamate + NH3 -> ADP + phosphate + L-glutamine (a two-step reaction with phosphorylation of L-glutamate by ATP to give gamma-glutamyl phosphate followed by addition of ammonia and release of phosphate resulting in L-glutamine, phosphate and ADP) [Berlicki 2008]; structure-activity relationship, overview [Berlicki 2008]; ATP + L-glutamate + NH3 -> ADP + phosphate + L-glutamine [Sonenshein 2008, Wray 2008, Wray 2010]; the feedback-inhibited enzyme, acting as a chaperone, is required for the binding of transcription factor GlnR to DNA, the feedback inhibition of GS by L-glutamine induces the sequence-specific binding of transcription factor GlnR to DNA in nitrogen metabolism regulation by 32fold and reduces the dissociation rate by 18fold stabilizing the complexes, overview [Fisher 2008]; L-glutamine + hydroxylamine + ADP -> gamma-glutamylhydroxamate + NH3 + ? (partial reverse reaction) [Wray 2010]; hydroxylamine + L-glutamine + ATP <=> L-gamma-glutamyl-hydroxamate + ammonium + ADP (gamma-glutamylhydroxamate synthetase activity) [Murray 2013]
Cofactors in Bacillus subtilis: ATP [Hong 2008, Berlicki 2008, Sonenshein 2008, Wray 2008, Fisher 2008, Murray 2013]
Metals and ions in Bacillus subtilis: Mg2+ (activates) [Wray 2005]; Mn2+ (activates) [Wray 2005]; Mn2+ [Hong 2008]; Mg2+ [Berlicki 2008, Sonenshein 2008, Wray 2008, Fisher 2008]; Mg2+ (required) [Wray 2010, Murray 2013]; Mn2+ (required for gamma-glutamylhydroxamate synthetase activity) [Murray 2013]
Inhibitors (-) in Bacillus subtilis: 2-mercaptoethanol [Kimura 1992]; dithiothreitol [Kimura 1992]; 5'-p-fluorosulfonylbenzoyladenosine (in presence of Mg2+ or Mn2+) [Tanaka 1991]; 8-azidoadenosine (in presence of Mg2+ or Mn2+) [Tanaka 1991]; ATP (mutant S186F enzyme is resistant to feedback inhibition by glutamine and AMP) [Wray 2005]; glutamine (feed-back inhibition of wild-type enzyme, mutant S186F enzyme is resistant to feedback inhibition) [Wray 2005]; (2R,3S)-3-aminooxetane-2-carboxylic acid [Berlicki 2008]; structure-activity relationships and inhibitor design, overview [Berlicki 2008]; L-glutamine (the enzyme is feedback inhibited) [Sonenshein 2008, Wray 2008]; L-glutamine (the enzyme is feedback inhibited, the feedback inhibition of GS induces the sequence-specific binding of transcription factor GlnR to DNA in nitrogen metabolism regulation by 32fold and reduces the dissociation rate by 18fold stabilizing the complexes, overview) [Fisher 2008]; AMP [Wray 2010]; glycine [Wray 2010]; L-glutamine (feedback inhibition) [Wray 2010]; L-methionine-S-sulfoximine [Wray 2010]; L-glutamine (feedback inhibition of isozymes GSI-alpha and GSI-beta. Feedback inhibition arises from a hydrogen bond network between Gln, the catalytic glutamate, and the GSI-alpha-specific residue, Arg62, from an adjacent subunit. Arg62 must be ejected for proper active site reorganization. An R62A mutation abrogates Gln feedback inhibition but does not affect catalysis) [Murray 2013]
Ki in Bacillus subtilis: 1.2 mM for (2R,3S)-3-aminooxetane-2-carboxylic acid [Berlicki 2008]
IC50 in Bacillus subtilis: 0.1 mM for L-methionine-S-sulfoximine (mutant Y303H, 25°C, pH not specified in the publication) [Wray 2010]; 0.1 mM for L-methionine-S-sulfoximine (mutant Y303L, 25°C, pH not specified in the publication) [Wray 2010]; 0.12 mM for L-methionine-S-sulfoximine (mutant V300A, 25°C, pH not specified in the publication) [Wray 2010]; 0.13 mM for L-methionine-S-sulfoximine (wild-type, 25°C, pH not specified in the publication) [Wray 2010]; 0.2 mM for AMP (mutant P306A, 25°C, pH not specified in the publication) [Wray 2010]; 0.25 mM for L-methionine-S-sulfoximine (mutant P306A, 25°C, pH not specified in the publication) [Wray 2010]; 0.28 mM for L-methionine-S-sulfoximine (mutant G302A, 25°C, pH not specified in the publication) [Wray 2010]; 0.5 mM for AMP (wild-type, 25°C, pH not specified in the publication) [Wray 2010]; 0.61 mM for L-methionine-S-sulfoximine (mutant Y303A, 25°C, pH not specified in the publication) [Wray 2010]; 1 mM for AMP (mutant Y303H, 25°C, pH not specified in the publication) [Wray 2010]; 1.3 mM for AMP (mutant Y303A, 25°C, pH not specified in the publication) [Wray 2010]; 1.4 mM for AMP (mutant V300A, 25°C, pH not specified in the publication) [Wray 2010]; 1.5 mM for L-glutamine (mutant P306A, 25°C, pH not specified in the publication) [Wray 2010]; 1.5 mM for AMP (mutant Y303L, 25°C, pH not specified in the publication) [Wray 2010]; 1.7 mM for AMP (mutant E304D, 25°C, pH not specified in the publication) [Wray 2010]; 1.7 mM for AMP (mutant G302A, 25°C, pH not specified in the publication) [Wray 2010]; 2.1 mM for AMP (mutant A305G, 25°C, pH not specified in the publication) [Wray 2010]; 2.4 mM for L-glutamine (wild-type, 25°C, pH not specified in the publication) [Wray 2010]; 2.7 mM for L-methionine-S-sulfoximine (mutant A305G, 25°C, pH not specified in the publication) [Wray 2010]; 4.1 mM for L-glutamine (mutant Y303H, 25°C, pH not specified in the publication) [Wray 2010]; 7 mM for L-glutamine (mutant V300A, 25°C, pH not specified in the publication) [Wray 2010]; 11 mM for L-glutamine (mutant G302A, 25°C, pH not specified in the publication) [Wray 2010]; 13 mM for L-glutamine (mutant Y303A, 25°C, pH not specified in the publication) [Wray 2010]; 19 mM for L-glutamine (mutant Y303L, 25°C, pH not specified in the publication) [Wray 2010]; 20 mM for L-methionine-S-sulfoximine (mutant E304D, 25°C, pH not specified in the publication) [Wray 2010]; 26 mM for L-methionine-S-sulfoximine (mutant E304A, 25°C, pH not specified in the publication) [Wray 2010]
IC50 in Bacillus subtilis: 30 mM for AMP (mutant E304A, 25°C, pH not specified in the publication) [Wray 2010]; 31 mM for glycine (wild-type, 25°C, pH not specified in the publication) [Wray 2010]; 79 mM for L-glutamine (mutant E304D, 25°C, pH not specified in the publication) [Wray 2010]; 140 mM for L-glutamine (mutant A305G, 25°C, pH not specified in the publication) [Wray 2010]; 140 mM for L-glutamine (mutant E304A, 25°C, pH not specified in the publication) [Wray 2010]; 350 mM for glycine (mutant A305G, 25°C, pH not specified in the publication) [Wray 2010]
KM in Bacillus subtilis: 2.4 mM for ATP (wild-type enzyme) [Wray 2005]; 2.5 mM for ATP (mutant enzyme S186F) [Wray 2005]; 2.9 mM for hydroxylamine (wild-type enzyme) [Wray 2005]; 3.4 mM for hydroxylamine (mutant enzyme S186F) [Wray 2005]; 13 mM for L-glutamine (wild-type enzyme) [Wray 2005]; 14 mM for L-glutamine (mutant enzyme S186F) [Wray 2005]; 27 mM for L-glutamate (wild-type enzyme) [Wray 2005]; 29 mM for L-glutamate (mutant enzyme S186F) [Wray 2005]; 0.18 mM for NH3 (wild-type, 25°C, pH not specified in the publication) [Wray 2010]; 0.68 mM for hydroxylamine (mutant E304H, 25°C, pH not specified in the publication) [Wray 2010]; 0.74 mM for hydroxylamine (mutant E304D, 25°C, pH not specified in the publication) [Wray 2010]; 0.83 mM for hydroxylamine (wild-type, 25°C, pH not specified in the publication) [Wray 2010]; 1.2 mM for ATP (mutant E304H, 25°C, pH not specified in the publication) [Wray 2010]; 2.4 mM for ATP (wild-type, 25°C, pH not specified in the publication) [Wray 2010]; 3.4 mM for L-glutamate (mutant E304H, 25°C, pH not specified in the publication) [Wray 2010]; 5.3 mM for ATP (mutant G302A, 25°C, pH not specified in the publication) [Wray 2010]; 9.4 mM for ATP (mutant Y303H, 25°C, pH not specified in the publication) [Wray 2010]; 10 mM for L-glutamate (mutant E304D, 25°C, pH not specified in the publication) [Wray 2010]; 11 mM for ATP (mutant E304D, 25°C, pH not specified in the publication) [Wray 2010]; 27 mM for L-glutamate (wild-type, 25°C, pH not specified in the publication) [Wray 2010]; 32 mM for NH3 (mutant E304H, 25°C, pH not specified in the publication) [Wray 2010]; 59 mM for L-glutamate (mutant Y303H, 25°C, pH not specified in the publication) [Wray 2010]; 84 mM for L-glutamate (mutant G302A, 25°C, pH not specified in the publication) [Wray 2010]; 120 mM for NH3 (mutant E304D, 25°C, pH not specified in the publication) [Wray 2010]; 0.18 mM for NH3 (pH 7.0, temperature not specified in the publication, wild-type enzyme) [Murray 2013]; 0.34 mM for NH3 (pH 7.0, temperature not specified in the publication, mutant R62A) [Murray 2013]; 0.68 mM for hydroxylamine (pH 7.0, temperature not specified in the publication, mutant E304A) [Murray 2013]; 0.83 mM for hydroxylamine (pH 7.0, temperature not specified in the publication, wild-type enzyme) [Murray 2013]; 1-4 mM for L-glutamate (pH 7.0, temperature not specified in the publication, mutant R62A) [Murray 2013]; 1.2 mM for ATP (pH 7.0, temperature not specified in the publication, mutant E304A) [Murray 2013]
KM in Bacillus subtilis: 1.4 mM for hydroxylamine (pH 7.0, temperature not specified in the publication, mutant R62A) [Murray 2013]; 2.3 mM for ATP (pH 7.0, temperature not specified in the publication, mutant R62A) [Murray 2013]; 2.4 mM for ATP (pH 7.0, temperature not specified in the publication, wild-type enzyme) [Murray 2013]; 3.4 mM for L-glutamate (pH 7.0, temperature not specified in the publication, mutant E304A) [Murray 2013]; 27 mM for L-glutamate (pH 7.0, temperature not specified in the publication, wild-type enzyme) [Murray 2013]; 32 mM for NH3 (pH 7.0, temperature not specified in the publication, mutant E304A) [Murray 2013]
Specific activity in Bacillus subtilis: 1.6 µmol/min/mg (wild-type enzyme) [Wray 2005]; 2.7 µmol/min/mg (mutant enzyme S186F) [Wray 2005]; 23 µmol/min/mg (pH 6.5, 37°C, presence of Mn2+) [Wang 2011]
Function in Bacillus subtilis: physiological function (glutathione synthetase binds to transcription factor TnrA in its feedback-inhibited form, and also in its non-feedback-inhibited form, although less efficiently. TnrA forms either a stable soluble complex with GlnK in the absence of transmembrane ammonium transporter AmtB, or constitutively binds to glutathione synthetase in the absence of regulatuor GlnK. In vitro, the TnrA C-terminus is responsible for interactions with either glutathione synthetase or GlnK, and this region appears also to mediate proteolysis, suggesting that binding of GlnK or glutathione synthetase protects TnrA from degradation) [Kayumov 2011]; metabolism (glutamine synthetase plays essential roles in nitrogen metabolism) [Murray 2013]; the Bacillus subtilis enzyme undergoes dramatic intersubunit conformational alterations during formation of the transition state. Structure-function relationship, overview [Murray 2013]
Variants in Bacillus subtilis: S186F (kinetic properties are similar to the wild-type protein, mutant S186F enzyme is resistant to feedback inhibition by glutamine and AMP. S186F protein has a lower affinity for glutamine and AMP than the wild-type enzyme. S186F glutamine synthetase is defective in its ability to block DNA binding by TnrA in vitro) [Wray 2005]; E424K (the mutant enzyme is defective in its ability to interact with GlnR) [Fisher 2008]; S186F (the mutant enzyme is defective in its ability to interact with GlnR) [Fisher 2008]; A305G (mutation in the E304 flap, a flexible 7-residue loop over the entrance to the active site. 16% of wild-type activity with L-glutamate, 2% of wild-type activity with L-glutamine) [Wray 2010]; E304D (mutation in the E304 flap, a flexible 7-residue loop over the entrance to the active site. 37% of wild-type activity with L-glutamate, 8% of wild-type activity with L-glutamine) [Wray 2010]; E304H (mutation in the E304 flap, a flexible 7-residue loop over the entrance to the active site. 43% of wild-type activity with L-glutamate, 5% of wild-type activity with L-glutamine) [Wray 2010]; G302A (mutation in the E304 flap, a flexible 7-residue loop over the entrance to the active site. 80% of wild-type activity with L-glutamate, 58% of wild-type activity with L-glutamine) [Wray 2010]; P306A (mutation in the E304 flap, a flexible 7-residue loop over the entrance to the active site. 160% of wild-type activity with L-glutamate, 130% of wild-type activity with L-glutamine) [Wray 2010]; V300A (mutation in the E304 flap, a flexible 7-residue loop over the entrance to the active site. 76% of wild-type activity with L-glutamate, 18% of wild-type activity with L-glutamine) [Wray 2010]; Y303A (mutation in the E304 flap, a flexible 7-residue loop over the entrance to the active site. 36% of wild-type activity with L-glutamate, 8% of wild-type activity with L-glutamine) [Wray 2010]; Y303H (mutation in the E304 flap, a flexible 7-residue loop over the entrance to the active site. 150% of wild-type activity with L-glutamate, 100% of wild-type activity with L-glutamine) [Wray 2010]; Y303L (mutation in the E304 flap, a flexible 7-residue loop over the entrance to the active site. 87% of wild-type activity with L-glutamate, 46% of wild-type activity with L-glutamine) [Wray 2010]; E304A/A305G (site-directed mutagenesis, the mutant shows highly reduced activity compared to the wild-type enzyme) [Murray 2013]; R62A (site-directed mutagenesis, the mutation abrogates Gln feedback inhibition but does not affect catalysis) [Murray 2013]

References:
[Harth 1997] Harth, G.; Horwitz, M.A. Expression and efficient export of enzymatically active Mycobacterium tuberculosis glutamine synthetase in Mycobacterium smegmatis and evidence that the information for export is contained within the protein (1997), J. Biol. Chem., 272, 22728-22735.
[Harth 1994] Harth, G.; Clemens, D.L.; Horwitz, M.A. Glutamine synthetase of Mycobacterium tuberculosis: extracellular release and characterization of its enzymatic activity (1994), Proc. Natl. Acad. Sci. USA, 91, 9342-9346.
[Kimura 1992] Kimura, K.; Sugano, S. Inactivation of Bacillus subtilis glutamine synthetase by metal-catalyzed oxidation (1992), J. Biochem., 112, 828-833.
[Tanaka 1991] Tanaka, E.V.; Kimura, K. Identification of amino acid residues modified by two ATP analogs in Bacillus subtilis glutamine synthetase (1991), J. Biochem., 110, 780-784.
[Kimura 1991] Kimura, K.; Sugano, S.; Funae, A.; Nakano, Y. Characterization of Bacillus subtilis glutamine synthetase by limited proteolysis (1991), J. Biochem., 110, 526-531.
[Gill 2002] Gill, H.S.; Pfluegl, G.M.; Eisenberg, D. Multicopy crystallographic refinement of a relaxed glutamine synthetase from Mycobacterium tuberculosis highlights flexible loops in the enzymatic mechanism and its regulation (2002), Biochemistry, 41, 9863-9872.
[Mehta 2004] Mehta, R.; Pearson, J.T.; Mahajan, S.; Nath, A.; Hickey, M.J.; Sherman, D.R.; Atkins, W.M. Adenylylation and catalytic properties of Mycobacterium tuberculosis glutamine synthetase expressed in Escherichia coli versus Mycobacteria (2004), J. Biol. Chem., 279, 22477-22482.
[Wray 2005] Wray, L.V., Jr.; Fisher, S.H. A feedback-resistant mutant of Bacillus subtilis glutamine synthetase with pleiotropic defects in nitrogen-regulated gene expression (2005), J. Biol. Chem., 280, 33298-33304.
[Singh 2005] Singh, U.; Panchanadikar, V.; Sarkar, D. Development of a simple assay protocol for high-throughput screening of Mycobacterium tuberculosis glutamine synthetase for the identification of novel inhibitors (2005), J. Biomol. Screen., 10, 725-729.
[Krajewski 2005] Krajewski, W.W.; Jones, T.A.; Mowbray, S.L. Structure of Mycobacterium tuberculosis glutamine synthetase in complex with a transition-state mimic provides functional insights (2005), Proc. Natl. Acad. Sci. USA, 102, 10499-10504.
[Hong 2008] Hong, N.N.; Yang, G.; Li, J.; Zhang, Y.P.; Li, J.L. Rapid determination of L-glutamine using engineered Escherichia coli overexpressing glutamine synthetase (2008), Appl. Biochem. Biotechnol., 158, 398-407.
[Nordqvist 2008] Nordqvist, A.; Nilsson, M.T.; Roettger, S.; Odell, L.R.; Krajewski, W.W.; Evalena Andersson, C.; Larhed, M.; Mowbray, S.L.; Karlen, A. Evaluation of the amino acid binding site of Mycobacterium tuberculosis glutamine synthetase for drug discovery (2008), Bioorg. Med. Chem., 16, 5501-5513.
[Harper 2008] Harper, C.; Hayward, D.; Wiid, I.; van Helden, P. Regulation of nitrogen metabolism in Mycobacterium tuberculosis: a comparison with mechanisms in Corynebacterium glutamicum and Streptomyces coelicolor (2008), IUBMB Life, 60, 643-650.
[Berlicki 2008] Berlicki, L. Inhibitors of glutamine synthetase and their potential application in medicine (2008), Mini Rev. Med. Chem., 8, 869-878.
[Harth 2005] Harth, G.; a-Gali, S.M.; Tullius, M.V.; Horwitz, M.A. All four Mycobacterium tuberculosis glnA genes encode glutamine synthetase activities but only GlnA1 is abundantly expressed and essential for bacterial homeostasis (2005), Mol. Microbiol., 58, 1157-1172.
[Sonenshein 2008] Sonenshein, A.L. Control of nitrogen metabolism by Bacillus subtilis glutamine synthetase (2008), Mol. Microbiol., 68, 242-245.
[Wray 2008] Wray, L.V.; Fisher, S.H. Bacillus subtilis GlnR contains an autoinhibitory C-terminal domain required for the interaction with glutamine synthetase (2008), Mol. Microbiol., 68, 277-285.
[Fisher 2008] Fisher, S.H.; Wray, L.V. Bacillus subtilis glutamine synthetase regulates its own synthesis by acting as a chaperone to stabilize GlnR-DNA complexes (2008), Proc. Natl. Acad. Sci. USA, 105, 1014-1019.
[Hotter 2008] Hotter, G.S.; Mouat, P.; Collins, D.M. Independent transcription of glutamine synthetase (glnA2) and glutamine synthetase adenylyltransferase (glnE) in Mycobacterium bovis and Mycobacterium tuberculosis (2008), Tuberculosis, 88, 382-389.
[Nilsson 2009] Nilsson, M.T.; Krajewski, W.W.; Yellagunda, S.; Prabhumurthy, S.; Chamarahally, G.N.; Siddamadappa, C.; Srinivasa, B.R.; Yahiaoui, S.; Larhed, M.; Karlen, A.; Jones, T.A.; Mowbray, S.L. Structural basis for the inhibition of Mycobacterium tuberculosis glutamine synthetase by novel ATP-competitive inhibitors (2009), J. Mol. Biol., 393, 504-513.
[Kayumov 2011] Kayumov, A.; Heinrich, A.; Fedorova, K.; Ilinskaya, O.; Forchhammer, K. Interaction of the general transcription factor TnrA with the PII-like protein GlnK and glutamine synthetase in Bacillus subtilis (2011), FEBS J., 278, 1779-1789.
[Wray 2010] Wray, L.V.; Fisher, S.H. Functional roles of the conserved Glu304 loop of Bacillus subtilis glutamine synthetase (2010), J. Bacteriol., 192, 5018-5025.
[Wang 2011] Wang, Q.; Min, C.; Yan, T.; Pu, H.; Xin, Y.; Zhang, S.; Luo, L.; Yin, Z. Production of glutamine synthetase in Escherichia coli using SUMO fusion partner and application to L-glutamine synthesis (2011), World J. Microbiol. Biotechnol., 27, 2603-2610.
[Murray 2013] Murray, D.S.; Chinnam, N.; Tonthat, N.K.; Whitfill, T.; Wray, L.V.; Fisher, S.H.; Schumacher, M.A. Structures of the Bacillus subtilis glutamine synthetase dodecamer reveal large intersubunit catalytic conformational changes linked to a unique feedback inhibition mechanism (2013), J. Biol. Chem., 288, 35801-35811.
[Gising 2012] Gising, J.; Nilsson, M.T.; Odell, L.R.; Yahiaoui, S.; Lindh, M.; Iyer, H.; Sinha, A.M.; Srinivasa, B.R.; Larhed, M.; Mowbray, S.L.; Karlen, A. Trisubstituted imidazoles as Mycobacterium tuberculosis glutamine synthetase inhibitors (2012), J. Med. Chem., 55, 2894-2898.
[Couturier 2015] Couturier, C.; Silve, S.; Morales, R.; Pessegue, B.; Llopart, S.; Nair, A.; Bauer, A.; Scheiper, B.; Poeverlein, C.; Ganzhorn, A.; Lagrange, S.; Bacque, E. Nanomolar inhibitors of Mycobacterium tuberculosis glutamine synthetase 1 synthesis, biological evaluation and X-ray crystallographic studies (2015), Bioorg. Med. Chem. Lett., 25, 1455-1459 .
[Kosikowska 2016] Kosikowska, P.; Bochno, M.; Macegoniuk, K.; Forlani, G.; Kafarski, P.; Berlicki, L. Bisphosphonic acids as effective inhibitors of Mycobacterium tuberculosis glutamine synthetase (2016), J. Enzyme Inhib. Med. Chem., 31, 931-938 .
[Mowbray 2014] Mowbray, S.; Kathiravan, M.; Pandey, A.; Odell, L. Inhibition of glutamine synthetase a potential drug target in Mycobacterium tuberculosis (2014), Molecules, 19, 13161-13176 .